# brn, brainiac (Drosophila melanogaster)

Lipid-related gene in the LIPID MAPS Proteome Database (LMP008844). Gene ID 31358. UniProt Q24157.

Synonyms: brc; Brn; CG4934; Dmel\CG4934; EG:EG0007.6; fs(1)107; fs(1)A107; l(1)6P6
Map Location: 4A5-4A5
Catalytic Activity: UDP-alpha-D-galactose + an N-acetyl-beta-D- galactosaminyl-(1->4)-(alpha-N-acetylneuraminyl-(2->3))-beta-D- galactosyl-(1->4)-beta-D-glucosyl-(1<->1)-ceramide = UDP + a beta- D-galactosyl-(1->3)-N-acetyl-beta-D-galactosaminyl-(1->4)-(alpha- N-acetylneuraminyl-(2->3))-beta-D-galactosyl-(1->4)-beta-D- glucosyl-(1<->1)-ceramide.
Function: Neurogenic protein essential for the development and maintenance of epithelial structure. Required in the germline for establishing the follicular epithelium and for determining the dorsal-ventral polarity. Collaborates with Notch on the apical surface of follicle cells to mediate germline-follicle cell adhesion. Brn has a role in chorion formation.
Similarity: Belongs to the glycosyltransferase 31 family.
Subcellular Location: Golgi apparatus membrane ; Single-pass type II membrane protein .
GO function: acetylglucosaminyltransferase activity (TAS); beta-1,4-mannosylglycolipid beta-1,3-N-acetylglucosaminyltransferase activity (IDA); ganglioside galactosyltransferase activity (IEA)
GO process: border follicle cell migration (IMP); germarium-derived egg chamber formation (IMP); glycosphingolipid biosynthetic process (IDA); maintenance of polarity of follicular epithelium (IMP); morphogenesis of follicular epithelium (IMP); Notch signaling pathway (IEA); oogenesis (NAS); optic lobe placode formation (IMP); ovarian follicle cell-cell adhesion (IMP); ovarian follicle cell development (IMP); protein glycosylation (IEA)
GO component: extracellular region (ISS); Golgi stack (ISS); integral component of membrane (IEA)
Domains: Glycosyl transferase, family 31; Nucleotide-diphospho-sugar transferases